iCstr1115FB23 (BioModels MODEL2304270002): Xylene degradation
Organism: Corynebacterium striatum
1 reaction.

1. 4-hydroxy-2-oxopentanoate aldolase, EC 4.1.2.n4, 4.1.3.39
   4-Hydroxy-2-oxopentanoate -> Acetaldehyde + Pyruvate  (default)